Pathway figure: Sphingolipid biosynthetic pathway in S
Paper: Altering Sphingolipid Metabolism in Saccharomyces cerevisiae Cells Lacking the Amphiphysin Ortholog Rvs161 Reinitiates Sugar Transporter Endocytosis . Jeanelle Morgan, et al. Eukaryot Cell. 2009 May;8(5):779-789. PMC2681609, F1

Caption: Sphingolipid biosynthetic pathway in S. cerevisiae. Genes are in italics. FA, fatty acid; VLCFA, very long chain fatty acids.
